# LDH1, Ldh1p (Saccharomyces cerevisiae S288c)

Lipid-related gene in the LIPID MAPS Proteome Database (LMP007446). Gene ID 852503. UniProt P38139.

Synonyms: -
EC Number: 3.1.1.-
Biophysicochemical Properties: Kinetic parameters: KM=0.77 uM for p-nitrophenyl butyrate (PNB) {ECO:0000269 PubMed:21478434}; KM=3.3 mM for 1,2-dioleoyl-3-(pyren-1-yl)-decanoyl-rac-glycerol (DPG) {ECO:0000269 PubMed:21478434}; Vmax=0.041 umol/min/mg enzyme for esterase activity using PNB as a substrate {ECO:0000269 PubMed:21478434}; Vmax=1 umol/min/mg enzyme for triacylglycerol lipase activity using DPG as a substrate {ECO:0000269 PubMed:21478434};
Biophysicochemical Properties: Kinetic parameters: KM=0.77 uM for p-nitrophenyl butyrate (PNB) ; KM=3.3 mM for 1,2-dioleoyl-3-(pyren-1-yl)-decanoyl-rac-glycerol (DPG) ; Vmax=0.041 umol/min/mg enzyme for esterase activity using PNB as a substrate ; Vmax=1 umol/min/mg enzyme for triacylglycerol lipase activity using DPG as a substrate ;
Catalytic Activity: Triacylglycerol + H(2)O = diacylglycerol + a carboxylate.
Disruption Phenotype: Leads to the appearance of giant lipid droplets and an excessive accumulation of non-polar lipids and phospholipids upon growth on medium containing oleic acid as a sole carbon source
Disruption Phenotype: Leads to the appearance of giant lipid droplets and an excessive accumulation of non-polar lipids and phospholipids upon growth on medium containing oleic acid as a sole carbon source. {ECO:0000269 PubMed:21478434}.
Function: Serine hydrolase required for the maintenance of steady state level of non-polar and polar lipids of lipid droplets and thus plays a role in maintaining the lipids homeostasis. Exhibits both esterase and triacylglycerol lipase activity
Function: Serine hydrolase required for the maintenance of steady state level of non-polar and polar lipids of lipid droplets and thus plays a role in maintaining the lipids homeostasis. Exhibits both esterase and triacylglycerol lipase activity. {ECO:0000269 PubMed:21478434}.
Similarity: Belongs to the AB hydrolase superfamily. Lipase family
Similarity: Belongs to the AB hydrolase superfamily. Lipase family. {ECO:0000305}.
Subcellular Location: Lipid droplet .
Subcellular Location: Lipid droplet {ECO:0000269 PubMed:21478430}.
GO function: hydrolase activity, acting on ester bonds (IDA); triglyceride lipase activity (IDA)
GO process: lipid catabolic process (IEA); lipid homeostasis (IMP)
GO component: lipid particle (IDA)
Domains: Alpha/Beta hydrolase fold; Alpha/beta hydrolase fold-1